tetraspanins
Organism: Homo sapiens
Source: HPMR, functional category of intercellular communication
Parent category: receptor

Members (30):
ADGRE5, CD37, CD53, CD63, CD81, PRPH, PRPH2, ROM1, TM4SF1, TM4SF4, TM4SF5, TSPAN1, TSPAN10, TSPAN12, TSPAN13, TSPAN15, TSPAN16, TSPAN17, TSPAN18, TSPAN19, TSPAN2, TSPAN31, TSPAN32, TSPAN4, TSPAN6, TSPAN7, TSPAN8, TSPAN9, UPK1A, UPK1B